Betaine aldehyde dehydrogenase (betB, b0312, UniProt P17445); also called BADH

Organism: Escherichia coli K-12 MG1655
EC: 1.2.1.8
General function: Involved in oxidoreductase activity
Specific function: Betaine aldehyde + NAD(+) + H(2)O = betaine + NADH

Pathways
Glycine, serine and threonine metabolism (ec00260); Metabolic pathways (eco01100)

Metabolites
Betaine; Betaine aldehyde; Hydrogen ion; NAD; NADH; NADP; NADPH; Water

Gene Ontology
Function: betaine-aldehyde dehydrogenase activity; catalytic activity; oxidoreductase activity; oxidoreductase activity, acting on the aldehyde or oxo group of donors; oxidoreductase activity, acting on the aldehyde or oxo group of donors, NAD or NADP as acceptor
Process: betaine biosynthetic process; betaine metabolic process; cellular amino acid and derivative metabolic process; cellular amino acid derivative metabolic process; cellular biogenic amine metabolic process; cellular metabolic process; metabolic process; oxidation reduction

References
PMID 9278503, PMID 1879697, PMID 16738553, PMID 1956285